# Irinotecan Metabolism Pathway (SMP0000600, PW000576)

Organism: Homo sapiens
Category: Metabolite Pathway / Drug Metabolism

## Steps
1. Transport: Irinotecan [Extracellular Space] => Irinotecan [Cytoplasm]; transporter: Multidrug resistance protein 1 (ABCB1)
2. Transport: Irinotecan [Cytoplasm] => Irinotecan [Extracellular Space]; transporter: Canalicular multispecific organic anion transporter 1 (ABCC2), Multidrug resistance protein 1 (ABCB1)
3. Irinotecan [Liver, Cytoplasm] + Water [Liver, Cytoplasm] + Adenosine triphosphate [Liver, Cytoplasm] => Irinotecan [Extracellular Space] + Phosphate [Liver, Cytoplasm] + Adenosine diphosphate [Liver, Cytoplasm]; catalyst: Multidrug resistance protein 1 (ABCB1) in Cell Membrane, Canalicular multispecific organic anion transporter 1 (ABCC2) in Cell Membrane; EC 3.6.3.44
4. Irinotecan => NPC; catalyst: Cytochrome P450 3A4 (CYP3A4), Cytochrome P450 3A5 (CYP3A5); in Cytoplasm
5. Water + NPC => SN-38 + Carboxylate; catalyst: Liver carboxylesterase 1 (CES1), Cocaine esterase (CES2); in Endoplasmic Reticulum
6. Transport: SN-38 [Extracellular Space] => SN-38 [Cytoplasm]; transporter: Multidrug resistance-associated protein 1 (ABCC1), Solute carrier organic anion transporter family member 1B1 (SLCO1B1)
7. Transport: SN-38 [Cytoplasm] => SN-38 [Extracellular Space]; transporter: ATP-binding cassette sub-family G member 2 (ABCG2), Canalicular multispecific organic anion transporter 1 (ABCC2), Multidrug resistance protein 1 (ABCB1)
8. SN-38 [Liver, Cytoplasm] + Water [Liver, Cytoplasm] + Adenosine triphosphate [Liver, Cytoplasm] => SN-38 [Extracellular Space] + Phosphate [Liver, Cytoplasm] + Adenosine diphosphate [Liver, Cytoplasm]; catalyst: Canalicular multispecific organic anion transporter 1 (ABCC2) in Cell Membrane, Multidrug resistance protein 1 (ABCB1) in Cell Membrane, ATP-binding cassette sub-family G member 2 (ABCG2) in Cell Membrane; EC 3.6.3.44
9. SN-38 + Uridine diphosphate glucuronic acid => SN-38 Glucuronide + Uridine 5'-diphosphate; catalyst: UDP-glucuronosyltransferase 1-10 (UGT1A10), UDP-glucuronosyltransferase 1-9 (UGT1A9), UDP-glucuronosyltransferase 1-1 (UGT1A1, HSPA5, PDIA4, PDIA6, PPIB, SDF2L1, ERP29, HSP90B1, DNAJB11, PDIA2, HYOU1); EC 2.4.1.17; in Endoplasmic Reticulum
10. Transport: SN-38 Glucuronide [Cytoplasm] => SN-38 Glucuronide [Extracellular Space]; transporter: Canalicular multispecific organic anion transporter 1 (ABCC2)
11. SN-38 Glucuronide [Liver, Cytoplasm] + Water [Liver, Cytoplasm] + Adenosine triphosphate [Liver, Cytoplasm] => SN-38 Glucuronide [Extracellular Space] + Phosphate [Liver, Cytoplasm] + Adenosine diphosphate [Liver, Cytoplasm]; catalyst: Canalicular multispecific organic anion transporter 1 (ABCC2) in Cell Membrane
12. Irinotecan => APC; catalyst: Cytochrome P450 3A4 (CYP3A4); in Cytoplasm
13. Water [Cytoplasm] + Irinotecan [Cytoplasm] => SN-38 [Endoplasmic Reticulum] + Carboxylate [Endoplasmic Reticulum]; catalyst: Liver carboxylesterase 1 (CES1) in Cytoplasm, Cholinesterase (BCHE) in Extracellular Space, Cocaine esterase (CES2) in Cytoplasm

## Regulation
Inhibition (-): SN-38 inhibition of DNA topoisomerase 1; SN-38; DNA topoisomerase 1 (TOP1) [Nucleus]

## Linked pathways
SN-38 inhibition of DNA topoisomerase 1

## Proteins
Cytochrome P450 3A4 (CYP3A4, P08684); Cytochrome P450 3A5 (CYP3A5, P20815); UDP-glucuronosyltransferase 1-10 (UGT1A10, Q9HAW8); UDP-glucuronosyltransferase 1-9 (UGT1A9, O60656); UDP-glucuronosyltransferase 1-1 (UGT1A1, P22309); Liver carboxylesterase 1 (CES1, P23141); DnaJ homolog subfamily B member 11 (DNAJB11, Q9UBS4); HSP90B1 protein (HSP90B1, Q96GW1); Cocaine esterase (CES2, O00748); Stromal cell-derived factor 2-like protein 1 (SDF2L1, Q9HCN8); Endoplasmic reticulum resident protein 29 (ERP29, P30040); Protein disulfide-isomerase A4 (PDIA4, P13667); Protein disulfide-isomerase A6 (PDIA6, Q15084); Peptidyl-prolyl cis-trans isomerase B (PPIB, P23284); HYOU1 protein (HYOU1, Q6IN67); Protein disulfide-isomerase A2 (PDIA2, Q13087); 78 kDa glucose-regulated protein (HSPA5, P11021); Cholinesterase (BCHE, P06276); DNA topoisomerase 1 (TOP1, P11387); Solute carrier organic anion transporter family member 1B1 (SLCO1B1, Q9Y6L6); ATP-binding cassette sub-family G member 2 (ABCG2, Q9UNQ0); Multidrug resistance-associated protein 1 (ABCC1, P33527); Canalicular multispecific organic anion transporter 1 (ABCC2, Q92887); Multidrug resistance protein 1 (ABCB1, P08183)

## Metabolites
APC; Adenosine diphosphate; Adenosine triphosphate; Carboxylate; Irinotecan; NPC; Phosphate; SN-38; SN-38 Glucuronide; Uridine 5'-diphosphate; Uridine diphosphate glucuronic acid; Water

## Description
Irinotecan is a medication commonly sold as Camptosar, used to stop the growth of cancer cells, and to stop the spread of cancer cells in the human body. Specifically cancers of the rectum and of the colon. Commonly used in combination with chemotherapy. Irinotecan works through its active metabolite, SN-38, which inhibits the action of topoisomerase I. This enzyme is responsible for creating single-strand breaks in DNA during replication. These single-strands are reversible. SN-38 and Irinotecan binding to topoisomerase I-DNA complex results in the prevention of religation the DNA strand mentioned above, which creates double-strand DNA breakage. This breakage leads to cell death. Irinotecan is taken orally, but can also be injected.

## References
PMID 12188913, PMID 9358934, PMID 15618713, PMID 2876781, PMID 1967175, PMID 10358072, PMID 10601278, PMID 10644574, PMID 11278867, PMID 15208328, PMID 17050692, PMID 11181494, PMID 3460094, PMID 3267210, PMID 8569713, PMID 7811260, PMID 2732228, PMID 22290738, PMID 8797578, PMID 8662992